Reaction: 5alpha-androstane-3alpha,17beta-diol [side 1] = 5alpha-androstane-3alpha,17beta-diol [side 2]
Mass and charge balanced. Transport between compartments.
Compounds:
- 5alpha-androstane-3alpha,17beta-diol (MNXM729267; chebi:36713), C19H32O2, charge 0, SMILES C[C@]12CC[C@@H](O)C[C@@H]1CC[C@@H]1[C@@H]2CC[C@]2(C)[C@@H](O)CC[C@@H]12

The same reaction in each source database:
- BiGG: 5alpha-androstane-3alpha,17beta-diol [model boundary] = 5alpha-androstane-3alpha,17beta-diol [extracellular]

Names: Exchange of 5Alpha-Androstane-3Alpha, 17Beta-Diol

Source identifiers: BiGG EX_CE2209_e
MetaNetX MNXR156438
